Regulon: UreR regulon
Species: Pseudomonas fluorescens Pf-5
Database: RegPrecise 3
Regulator family: GntR/Others
Regulator locus tag: PFL_5348
Regulog: UreR - Pseudomonadaceae
Regulator type: Transcription factor
Size: 2 genes in 1 operons
Method: comparative genomics reconstruction; positions are relative to the first gene's start codon

Regulated operons:
- dctA-ureR. Sites: ACTGGTCAGACCGGT at -170 (score 5.7); ACTGGACATACCGGT at -94 (score 4.8); ACCGGTAAGACCACA at -85 (score 4.8). Genes: dctA (PFL_5347): C4-dicarboxylate transport protein; ureR (PFL_5348): Transcriptional regulator, GntR family.
